L-proline biosynthesis in Xanthomonas oryzae pv. oryzae (strain MAFF 311018)

Class: Amino-acid biosynthesis

Sub-pathway: L-glutamate 5-semialdehyde from L-glutamate
Step 1 of 2: Glutamate 5-kinase, gene proB (XOO2512), UniProt Q2P2G0, EC 2.7.2.11
  L-glutamate + ATP = L-glutamyl 5-phosphate + ADP [RHEA:14877]
  Location: Cytoplasm
  Function: Catalyzes the transfer of a phosphate group to glutamate to form L-glutamate 5-phosphate.
  Evidence for the pathway: by sequence model
Step 2 of 2: Gamma-glutamyl phosphate reductase, gene proA (XOO2511), UniProt Q2P2G1, EC 1.2.1.41
  L-glutamate 5-semialdehyde + phosphate + NADP(+) = L-glutamyl 5-phosphate + NADPH + H(+) [RHEA:19541]
  Location: Cytoplasm
  Evidence for the pathway: by sequence model
